Ortholog: Tequatrovirus tail tube terminator protein
KEGG ortholog K26772
Symbol: gp3

Pathways:
* Virion - Bacteriophages T4 and T7 (map03259)

Functional classification:
* KEGG Orthology (KO) > Brite Hierarchies > Viral protein families > Viral proteins
* Viral proteins > dsDNA viruses (phages) > Escherichia phage

Cross-references:
* TC: 1.K.1.1.1

References:
* Lipinska B et al. Cloning and identification of bacteriophage T4 gene 2 product gp2 and action of gp2 on infecting DNA in vivo. J Bacteriol 171:488-97 (1989) PMID:2644202
* Vianelli A et al. Bacteriophage T4 self-assembly: localization of gp3 and its role in determining tail length. J Bacteriol 182:680-8 (2000) doi:10.1128/JB.182.3.680-688.2000
